# Elongator complex protein 3 (ELP3, YPL086C, UniProt Q02908); also called Gamma-toxin target 3

Organism: Saccharomyces cerevisiae S288C
EC: 2.3.1.311
Location: Cytoplasm. Nucleus
General function: Involved in N-acetyltransferase activity
Specific function: Acts as catalytic subunit of the RNA polymerase II elongator complex, which is a major histone acetyltransferase component of the RNA polymerase II (Pol II) holoenzyme and is involved in transcriptional elongation. Association with elongating RNAPII requires a hyperphosphorylated state of the RNAPII C-terminal domain (CTD). Elongator binds to both naked and nucleosomal DNA, can acetylate both core and nucleosomal histones, and is involved in chromatin remodeling. It acetylates histones H3, preferentially at 'Lys-14', and H4, preferentially at 'Lys-8'. It functions as a gamma-toxin target (TOT); disruption of the complex confers resistance to Kluyveromyces lactis toxin zymocin (pGKL1 killer toxin). May also be involved in sensitiviy to Pichia inositovora toxin. May be involved in tRNA modification. ELP3 is required for the complex integrity and for the association of the complex with nascent RNA transcript. Independently, ELP3 may be involved in polarized exocytosis. Is required for an early step in synthesis of 5-methoxycarbonylmethyl (mcm5) and 5-carbamoylmethyl (ncm5) groups present on uridines at the wobble position in tRNA

## Metabolites
Coenzyme A; Acetyl-CoA

## Gene Ontology
Function: acyltransferase activity; acetyltransferase activity; N-acetyltransferase activity; catalytic activity; transferase activity; binding; metal cluster binding; iron-sulfur cluster binding; transferase activity, transferring acyl groups; transferase activity, transferring acyl groups other than amino-acyl groups
Process: metabolic process

## References
PMID 9169875, PMID 10024884, PMID 11296232, PMID 10445034, PMID 11435442, PMID 11689709, PMID 11904415, PMID 13680368, PMID 12872131, PMID 14562095, PMID 14562106, PMID 15138274, PMID 15772087, PMID 15780940, PMID 15769872, PMID 16420352